Guanosine
Rattus norvegicus, Comparative Toxicogenomics Database, MeSH D006151

Guanosine results in decreased expression of mRNA:
- Impdh2 (PMID 11145582)

Interactions in context:
- Guanosine inhibits the reaction [1-Methyl-4-phenylpyridinium results in increased activity of CASP3 protein] (PMID 25174304)
- Guanosine inhibits the reaction [SLC29A1 protein results in increased uptake of Uridine] (PMID 9353301)

Effects on cell and tissue processes:
- Guanosine inhibits the reaction [1-Methyl-4-phenylpyridinium results in increased apoptotic process], in PC12 Cells (PMID 25174304)
- Guanosine inhibits the reaction [Mycophenolic Acid inhibits the reaction [[PDGFB protein binds to PDGFB protein] which results in increased cell population proliferation]], in Blood Vessels, Myocytes, Smooth Muscle, Cells, Cultured (PMID 17950325)
- Guanosine inhibits the reaction [Mycophenolic Acid results in decreased cell population proliferation], in Mesangial Cells (PMID 10052478)
- [colistinmethanesulfonic acid affects purine ribonucleoside metabolic process] which results in increased abundance of Guanosine, in Liver (PMID 35189178)
- Guanosine inhibits the reaction [1-Methyl-4-phenylpyridinium affects regulation of mitochondrial membrane potential], in PC12 Cells (PMID 25174304)
- [Indomethacin affects ribonucleoside metabolic process] which results in decreased abundance of Guanosine, in Urine (PMID 36868495)
